MNXR159701: T0034b

Reaction: H(+) (MNXM1) [side 1] + Mn(2+) (MNXM2255) [side 2] + ADP (MNXM40333) [side 1] + phosphate (MNXM9) [side 1] = Mn(2+) (MNXM2255) [side 1] + ATP (MNXM3) [side 1] + H2O (WATER) [side 1]
Mass and charge balanced. Transport between compartments.
Compounds:
- H(+) (MNXM1; mnx:PROTON), H, charge 1, SMILES [H+]
- Mn(2+) (MNXM2255; chebi:29035), Mn, charge 2, SMILES [Mn+2]
- ADP (MNXM40333; chebi:456216), C10H12N5O10P2, charge -3, SMILES NC1=NC=NC2=C1N=CN2[C@@H]1O[C@H](COP(=O)([O-])OP(=O)([O-])[O-])[C@@H](O)[C@H]1O
- phosphate (MNXM9; chebi:43474), HO4P, charge -2, SMILES [H]OP(=O)([O-])[O-]
- ATP (MNXM3; chebi:30616), C10H12N5O13P3, charge -4, SMILES NC1=NC=NC2=C1N=CN2[C@@H]1O[C@H](COP(=O)([O-])OP(=O)([O-])OP(=O)([O-])[O-])[C@@H](O)[C@H]1O
- H2O (WATER; mnx:WATER), H2O, charge 0, SMILES [H]O[H]
EC numbers: 7.2.2.22 (P-type Mn(2+) transporter)

The same reaction in each source database:
- BiGG MNabc_rev (T0034b): ADP C10H12N5O10P2 [cytosol] + H+ [cytosol] + Phosphate [cytosol] + Manganese [extracellular] = ATP C10H12N5O13P3 [cytosol] + H2O H2O [cytosol] + Manganese [cytosol]
- MetaCyc RXN-20940: ATP [inside] + H2O [inside] + Mn2+ [inside] = ADP [inside] + phosphate [inside] + H+ [inside] + Mn2+ [outside]
